Reactions and enzymes of one metabolic pathway
1. [glycerolipid]-linoleate + dioxygen + ferrocytochrome b5 + H+ = [glycerolipid]-punicate + ferricytochrome b5 + H2O
   enzyme: linoleoyl-lipid DELTA12 conjugase (11E,13Z-forming) (EC 1.14.19.16)
   note: natural substrates, protein
   ids: MetaCyc RXN-8412
Gene names in square brackets are Swiss-Prot proteins with that EC number.

Pathway: punicate biosynthesis (MetaCyc pathway; reactions matched in BKMS-react)